# TPSD1
Organism: Homo sapiens
Identifier: Q9BZJ3
Protein name: Tryptase delta

Regulation collected from pathway and interaction resources:
FOSB+JUN complex induces transcription of TPSD1 [ExTRI, NTNU.Curated; PMID 11157480, 11741327, 16730810]
FOSB+JUNB complex induces transcription of TPSD1 [ExTRI, NTNU.Curated; PMID 11157480, 11741327, 16730810]
FOSB+JUND complex induces transcription of TPSD1 [ExTRI, NTNU.Curated; PMID 11157480, 11741327, 16730810]
FOSL1+JUN complex induces transcription of TPSD1 [ExTRI, NTNU.Curated; PMID 11157480, 11741327, 16730810]
FOSL1+JUNB complex induces transcription of TPSD1 [ExTRI, NTNU.Curated; PMID 11157480, 11741327, 16730810]
FOSL1+JUND complex induces transcription of TPSD1 [ExTRI, NTNU.Curated; PMID 11157480, 11741327, 16730810]
FOSL2+JUN complex induces transcription of TPSD1 [ExTRI, NTNU.Curated; PMID 11157480, 11741327, 16730810]
FOSL2+JUNB complex induces transcription of TPSD1 [ExTRI, NTNU.Curated; PMID 11157480, 11741327, 16730810]
FOSL2+JUND complex induces transcription of TPSD1 [ExTRI, NTNU.Curated; PMID 11157480, 11741327, 16730810]
FOS+JUN complex induces transcription of TPSD1 [ExTRI, NTNU.Curated; PMID 11157480, 11741327, 16730810]
FOS+JUNB complex induces transcription of TPSD1 [ExTRI, NTNU.Curated; PMID 11157480, 11741327, 16730810]
FOS+JUND complex induces transcription of TPSD1 [ExTRI, NTNU.Curated; PMID 11157480, 11741327, 16730810]
JUN (Transcription factor Jun) induces transcription of TPSD1 [ExTRI, NTNU.Curated; PMID 11157480, 11741327, 16730810]
JUN complex induces transcription of TPSD1 [ExTRI, NTNU.Curated; PMID 11157480, 11741327, 16730810]
JUNB complex induces transcription of TPSD1 [ExTRI, NTNU.Curated; PMID 11157480, 11741327, 16730810]
JUNB+JUND complex induces transcription of TPSD1 [ExTRI, NTNU.Curated; PMID 11157480, 11741327, 16730810]
JUND complex induces transcription of TPSD1 [ExTRI, NTNU.Curated; PMID 11157480, 11741327, 16730810]
JUN+JUNB complex induces transcription of TPSD1 [ExTRI, NTNU.Curated; PMID 11157480, 11741327, 16730810]
JUN+JUND complex induces transcription of TPSD1 [ExTRI, NTNU.Curated; PMID 11157480, 11741327, 16730810]
FOS (Protein c-Fos) induces transcription of TPSD1 [ExTRI, NTNU.Curated; PMID 16730810]
SMAD3 (SMAD family member 3) induces transcription of TPSD1 [ExTRI, NTNU.Curated; PMID 16730810]
SMAD4 (SMAD family member 4) induces transcription of TPSD1 [ExTRI, NTNU.Curated; PMID 16730810]

Intercellular roles and location: ecm, secreted